Organism: Saccharomyces cerevisiae S288C

Components:
1. FAD(3-) (CHEBI:57692), 1 copy
2. LPD1 (Dihydrolipoyl dehydrogenase, mitochondrial, UniProt P09624), 1 copy
3. GCV3 (Glycine cleavage system H protein, mitochondrial, UniProt P39726)
4. GCV1 (Aminomethyltransferase, mitochondrial, UniProt P48015)
5. GCV2 (Glycine dehydrogenase (decarboxylating), mitochondrial, UniProt P49095)

EC: 2.1.2.10, 1.4.4.2, 1.8.1.4
Evidence: biological system reconstruction evidence based on inference from background scientific knowledge used in manual assertion (ECO:0005547)
References: PMID 10871621

Complex: Glycine decarboxylase multienzyme complex
Complex Portal accession: CPX-1268
Also called: Glycine cleavage complex; GDC complex

Catalyzes the oxidative cleavage of glycine into CO2 and NH3, utimately playing a role in the conversion of glycine to serine. The concomitant transfer of a methylene carbon unit to THF1 generates the C1 donor 5,10-methylene tetrahydrofolate. Located in the mitochondrion. The P protein (GCV2, P49095) binds the alpha-amino group of glycine through its pyridoxal phosphate cofactor; CO2 is released and the remaining methylamine moiety is then transferred to the lipoamide cofactor of the H protein (GV3, P39726).

Gene Ontology: glycine catabolic process (GO:0006546); aminomethyltransferase activity (GO:0004047); glycine dehydrogenase (decarboxylating) activity (GO:0004375); glycine cleavage complex (GO:0005960); glycine dehydrogenase (decarboxylating) activity (GO:0004375); mitochondrion (GO:0005739)